One subsystem of Haecon_GEMv05, a genome-scale metabolic model of Haemonchus contortus: 17 reactions and 20 genes.

- ATP + galactose → ADP + alpha-D-galactose-1-phosphate + H+ in the cytosol. MAR04130 (EC 2.7.1.6), encoded by V3C99_004397 or V3C99_018926.
- glucose-1-phosphate + UDP-galactose ⇌ alpha-D-galactose-1-phosphate + UDP-glucose in the cytosol. UDP-glucose:alpha-D-galactose-1-phosphate uridylyltransferase (EC 2.7.7.12), encoded by V3C99_002881.
- alpha-D-galactose-1-phosphate + H+ + UTP → PPi + UDP-galactose in the cytosol. UTP:alpha-D-galactose-1-phosphate uridylyltransferase (EC 2.7.7.12), encoded by V3C99_002881.
- UDP-galactose ⇌ UDP-glucose in the cytosol. UDP-glucose 4-epimerase (EC 5.1.3.2), encoded by V3C99_004030. PMID 191453, 845161.
- galactose-1-phosphate + UDP-glucose → glucose-1-phosphate + UDP-galactose in the cytosol. UDP-glucose:alpha-D-galactose-1-phosphate uridylyltransferase (EC 2.7.7.12), encoded by V3C99_002881. PMID 10993714.
- glucose-1-phosphate + H+ + UTP → PPi + UDP-glucose in the cytosol. UTP:alpha-D-glucose-1-phosphate uridylyltransferase (EC 2.7.7.9), encoded by V3C99_000456. PMID 223665, 4433565, 4436332, 6318818, 6320876, 8612650.
- ATP + galactose → ADP + galactose-1-phosphate + H+ in the cytosol. ATP:alpha-D-galactose 1-phosphotransferase (EC 2.7.1.6), encoded by V3C99_004397 or V3C99_018926. PMID 8908517.
- H2O + lactose → galactose + glucose in the extracellular. Lactose galactohydrolase (EC 3.2.1.23, 3.2.1.108), encoded by V3C99_008085 and V3C99_017083. PMID 6786877.
- 3-keto-beta-D-galactose + glucose ⇌ 3-ketolactose + H2O in the extracellular. 3-Ketolactose galactohydrolase (EC 3.2.1.23), encoded by V3C99_008085 and V3C99_017083. PMID 3109378.
- lactose + NAD+ ⇌ 3-ketolactose + H+ + NADH in the extracellular. Lactose:(acceptor) 3-oxidoreductase (EC 1.1.99.13), no gene assigned.
- galactosylglycerol + H2O → galactose + glycerol in the extracellular. Galactosylglycerol galactohydrolase (EC 3.2.1.22, 3.2.1.23), encoded by V3C99_008085 or V3C99_010796 or V3C99_019109. PMID 3569296.
- glucose + UDP-galactose → H+ + lactose + UDP in the Golgi apparatus. UDP-alpha-D-galactose:D-glucose 4-beta-D-galactosyltransferase (EC 2.4.1.22), encoded by V3C99_016014 or V3C99_016015.
- D-tagatose-6-phosphate ⇌ DHAP + glyceraldehyde in the cytosol. MAR08762 (EC 4.1.2.13), encoded by V3C99_002102 or V3C99_002103 or V3C99_002104 or V3C99_002108 or V3C99_002428. PMID 33715524.
- D-Tagatose 1-Phosphate ⇌ DHAP + glyceraldehyde in the cytosol. D-Tagatose 1-Phosphate D-Glyceraldehyde-3-Phosphate-Lyase (EC 4.1.2.13), encoded by V3C99_002102 or V3C99_002103 or V3C99_002104 or V3C99_002108 or V3C99_002428. PMID 33715524.
- galactose + H+ + NADPH ⇌ galactitol + NADP+ in the cytosol. galactitol:NADP+ 1-oxidoreductase (EC 1.1.1.21), encoded by V3C99_000626 or V3C99_006736 or V3C99_007720.
- galactose → beta-D-galactose in the nucleus. MAR20033 (EC 5.1.3.3), encoded by V3C99_013794.
- galactose → beta-D-galactose in the cytosol. MAR20034 (EC 5.1.3.3), encoded by V3C99_013794.

Subsystem: Galactose metabolism